Equation: tRNA(Gly) + glycine + ATP = glycyl-tRNA(Gly) + AMP + diphosphate
Participants:
- tRNA(Gly): GENERIC:9664; reactive part AMP 3'-end residue (CHEBI:78442)
- glycine [glycine zwitterion]: CHEBI:57305; formula C2H5NO2, charge 0; SMILES [NH3+]CC(=O)[O-]
- ATP [ATP(4−)]: CHEBI:30616; formula C10H12N5O13P3, charge -4; SMILES Nc1ncnc2c1ncn2[C@@H]1O[C@H](COP(=O)([O-])OP(=O)([O-])OP(=O)([O-])[O-])[C@@H](O)[C@H]1O
- glycyl-tRNA(Gly): GENERIC:9683; reactive part 3'-glycyladenylyl group (CHEBI:78522)
- AMP [adenosine 5'-monophosphate(2−)]: CHEBI:456215; formula C10H12N5O7P, charge -2; SMILES Nc1ncnc2c1ncn2[C@@H]1O[C@H](COP(=O)([O-])[O-])[C@@H](O)[C@H]1O
- diphosphate [diphosphate(3−)]: CHEBI:33019; formula HO7P2, charge -3; SMILES O=P([O-])([O-])OP(=O)([O-])O
Reaction SMILES (left to right): *P(=O)([O-])OC[C@H]1O[C@@H](N2C=NC3=C(N)N=CN=C32)[C@H](O)[C@@H]1O.[NH3+]CC(=O)[O-].NC1=NC=NC2=C1N=CN2[C@@H]1O[C@H](COP(=O)([O-])OP(=O)([O-])OP(=O)([O-])[O-])[C@@H](O)[C@H]1O>>*P(=O)([O-])OC[C@H]1O[C@@H](N2C=NC3=C(N)N=CN=C32)[C@H](O)[C@@H]1OC(=O)C[NH3+].NC1=NC=NC2=C1N=CN2[C@@H]1O[C@H](COP(=O)([O-])[O-])[C@@H](O)[C@H]1O.O=P([O-])([O-])OP(=O)([O-])O
Status: approved, chemically balanced.

- Mycobacterium bovis (strain ATCC BAA-935 / AF2122/97): glyQS (P67033; by sequence model)
- Mycobacterium tuberculosis (strain ATCC 25618 / H37Rv): glyQS (P9WFV7; by sequence model)
- Mycobacterium tuberculosis (strain CDC 1551 / Oshkosh): glyQS (P9WFV6; by sequence model)
- Mycolicibacterium paratuberculosis (strain ATCC BAA-968 / K-10) (Mycobacterium paratuberculosis): glyQS (Q73Y21; by sequence model)
- Mycolicibacterium vanbaalenii (strain DSM 7251 / JCM 13017 / BCRC 16820 / KCTC 9966 / NRRL B-24157 / PYR-1) (Mycobacterium vanbaalenii): glyQS (A1TBP9; by sequence model)
- Mycoplasma capricolum subsp. capricolum (strain California kid / ATCC 27343 / NCTC 10154): glyQS (Q2SRY5; by sequence model)
- Mycoplasma mycoides subsp. mycoides SC (strain CCUG 32753 / NCTC 10114 / PG1): glyQS (Q6MTE4; by sequence model)
- Mycoplasmoides gallisepticum (strain R(low / passage 15 / clone 2)) (Mycoplasma gallisepticum): glyQS (Q7NB88; by sequence model)
- Mycoplasmoides genitalium (strain ATCC 33530 / DSM 19775 / NCTC 10195 / G37) (Mycoplasma genitalium): glyQS (P47493; by sequence model)
- Mycoplasmoides pneumoniae (strain ATCC 29342 / M129 / Subtype 1) (Mycoplasma pneumoniae): glyQS (P75425; by sequence model)
- Mycoplasmopsis synoviae (strain 53) (Mycoplasma synoviae): glyQS (Q4A5V9; by sequence model)
- Myxococcus xanthus (strain DK1622): glyS (Q1D7R9; by sequence model)
- Natranaerobius thermophilus (strain ATCC BAA-1301 / DSM 18059 / JW/NM-WN-LF): glyQ (B2A1Y5; by sequence model); glyS (B2A1Y6; by sequence model)
- Neisseria gonorrhoeae: glyS (Q50945)
- Neisseria gonorrhoeae (strain ATCC 700825 / FA 1090): glyS (Q5F4Y7; by sequence model); glyQ (Q5F4Y8; by sequence model)
- Neisseria gonorrhoeae (strain NCCP11945): glyQ (B4RJG2; by sequence model); glyS (B4RJG3; by sequence model)
- Neisseria meningitidis serogroup A / serotype 4A (strain DSM 15465 / Z2491): glyQ (P67028; by sequence model); glyS (Q9JW67; by sequence model)
- Neisseria meningitidis serogroup B (strain ATCC BAA-335 / MC58): glyQ (P67029; by sequence model); glyS (Q9JXQ5; by sequence model)
- Neisseria meningitidis serogroup C (strain 053442): glyQ (A9M125; by sequence model); glyS (A9M127; by sequence model)
- Neisseria meningitidis serogroup C / serotype 2a (strain ATCC 700532 / DSM 15464 / FAM18): glyS (A1KW08; by sequence model); glyQ (A1KW09; by sequence model)
- Nitratidesulfovibrio vulgaris (strain ATCC 29579 / DSM 644 / CCUG 34227 / NCIMB 8303 / VKM B-1760 / Hildenborough) (Desulfovibrio vulgaris): glyQ (Q72AU2; by sequence model); glyS (Q72AU3; by sequence model)
- Nitratidesulfovibrio vulgaris (strain DP4) (Desulfovibrio vulgaris): glyQ (A1VCW8; by sequence model); glyS (A1VCW9; by sequence model)
- Nitratidesulfovibrio vulgaris (strain DSM 19637 / Miyazaki F) (Desulfovibrio vulgaris): glyQ (B8DPG0; by sequence model); glyS (B8DPG1; by sequence model)
- Nitratiruptor sp. (strain SB155-2): glyQ (A6Q559; by sequence model)
- Nitrosomonas europaea (strain ATCC 19718 / CIP 103999 / KCTC 2705 / NBRC 14298): glyS (Q82VB0; by sequence model)
- Nitrosomonas eutropha (strain DSM 101675 / C91 / Nm57): glyS (Q0AEY2; by sequence model)
- Nitrosospira multiformis (strain ATCC 25196 / NCIMB 11849 / C 71): glyQ (Q2YBL2; by sequence model)
- Nocardia farcinica (strain IFM 10152): glyQS (Q5YZT7; by sequence model)
- Nostoc punctiforme (strain ATCC 29133 / PCC 73102): glyQ (B2J0V5; by sequence model)
- Nostoc sp. (strain PCC 7120 / SAG 25.82 / UTEX 2576): glyS (Q8YPT0; by sequence model); glyQ (Q8YVJ2; by sequence model)
- Oceanobacillus iheyensis (strain DSM 14371 / CIP 107618 / JCM 11309 / KCTC 3954 / HTE831): glyQ (Q8EPY1; by sequence model); glyS (Q8EPY2; by sequence model)
- Oenococcus oeni (strain ATCC BAA-331 / PSU-1): glyS (Q04F69; by sequence model); glyQ (Q04F71; by sequence model)
- Oleidesulfovibrio alaskensis (strain ATCC BAA-1058 / DSM 17464 / G20) (Desulfovibrio alaskensis): glyQ (Q30ZR5; by sequence model); glyS (Q30ZR6; by sequence model)
- Paracidovorax citrulli (strain AAC00-1) (Acidovorax citrulli): glyS (A1TUT0; by sequence model); glyQ (A1TUT1; by sequence model)
- Paracoccus denitrificans (strain Pd 1222): glyQ (A1AZF6; by sequence model); glyS (A1AZF8; by sequence model)
- Paramagnetospirillum magneticum (strain ATCC 700264 / AMB-1) (Magnetospirillum magneticum): glyS (Q2W3X1; by sequence model)
- Parasynechococcus marenigrum (strain WH8102): glyQ (Q7U5N2; by sequence model)
- Pasteurella multocida (strain Pm70): glyQ (P57904); glyS (P57905)
- Pectobacterium atrosepticum (strain SCRI 1043 / ATCC BAA-672) (Erwinia carotovora subsp. atroseptica): glyS (Q6DB17; by sequence model); glyQ (Q6DB18; by sequence model)
- Pectobacterium carotovorum subsp. carotovorum (strain PC1): glyS (C6DII7; by sequence model); glyQ (C6DII8; by sequence model)
- Pediococcus pentosaceus (strain ATCC 25745 / CCUG 21536 / LMG 10740 / 183-1w): glyQ (Q03F65; by sequence model); glyS (Q03F66; by sequence model)
- Pelobacter propionicus (strain DSM 2379 / NBRC 103807 / OttBd1): glyQ (A1ATI5; by sequence model)
- Pelotomaculum thermopropionicum (strain DSM 13744 / JCM 10971 / SI): glyQ (A5D3W9; by sequence model)
- Persephonella marina (strain DSM 14350 / EX-H1): glyS (C0QUJ3; by sequence model)
- Petrotoga mobilis (strain DSM 10674 / SJ95): glyQ (A9BG54; by sequence model)
- Phenylobacterium zucineum (strain HLK1): glyS (B4R9A9; by sequence model)
- Photobacterium profundum (strain SS9): glyS (Q6LW15; by sequence model)
- Photorhabdus laumondii subsp. laumondii (strain DSM 15139 / CIP 105565 / TT01) (Photorhabdus luminescens subsp. laumondii): glyS (Q7MB99; by sequence model); glyQ (Q7N9M7; by sequence model)
- Picosynechococcus sp. (strain ATCC 27264 / PCC 7002 / PR-6) (Agmenellum quadruplicatum): glyS (B1XK79; by sequence model); glyQ (B1XNV4; by sequence model)
- Polaromonas naphthalenivorans (strain CJ2): glyQ (A1VJD7; by sequence model); glyS (A1VJD8; by sequence model)
- Polaromonas sp. (strain JS666 / ATCC BAA-500): glyQ (Q124E7; by sequence model)
- Polynucleobacter asymbioticus (strain DSM 18221 / CIP 109841 / QLW-P1DMWA-1) (Polynucleobacter necessarius subsp. asymbioticus): glyQ (A4T011; by sequence model)
- Polynucleobacter necessarius subsp. necessarius (strain STIR1): glyQ (B1XS10; by sequence model)
- Pongo abelii (Sumatran orangutan) (Pongo pygmaeus abelii): GARS1 (Q5RBL1; physiological direction left-to-right; by similarity)
- Prochlorococcus marinus (strain MIT 9211): glyQ (A9BBH9; by sequence model)
- Prochlorococcus marinus (strain MIT 9215): glyQ (A8G5W1; by sequence model)
- Prochlorococcus marinus (strain MIT 9313): glyQ (Q7V8Q1; by sequence model)
- Prochlorococcus marinus (strain MIT 9515): glyQ (A2BXN1; by sequence model)
- Prochlorococcus marinus (strain NATL1A): glyQ (A2C3W9; by sequence model)
- Prochlorococcus marinus (strain NATL2A): glyQ (Q46JQ9; by sequence model)
- Prochlorococcus marinus (strain SARG / CCMP1375 / SS120): glyQ (Q7VB32; by sequence model)
- Prochlorococcus marinus subsp. pastoris (strain CCMP1986 / NIES-2087 / MED4): glyQ (Q7V0T8; by sequence model)
- Proteus mirabilis (strain HI4320): glyQ (B4EZ94; by sequence model); glyS (B4EZ95; by sequence model)
- Pseudoalteromonas atlantica (strain T6c / ATCC BAA-1087): glyQ (Q15ZY9; by sequence model); glyS (Q15ZZ0; by sequence model)
- Pseudoalteromonas translucida (strain TAC 125): glyQ (Q3IDE6; by sequence model); glyS (Q3IJ28; by sequence model)
- Pseudomonas aeruginosa (strain ATCC 15692 / DSM 22644 / CIP 104116 / JCM 14847 / LMG 12228 / 1C / PRS 101 / PAO1): glyQ (Q9I7B7; by sequence model); glyS (Q9I7B8; by sequence model)
- Pseudomonas aeruginosa (strain LESB58): glyS (B7V0P3; by sequence model); glyQ (B7V0P4; by sequence model)
- Pseudomonas aeruginosa (strain UCBPP-PA14): glyQ (Q02V72; by sequence model); glyS (Q02V73; by sequence model)
- Pseudomonas entomophila (strain DSM 28517 / CCUG 61470 / CECT 7985 / L48): glyS (Q1IH28; by sequence model); glyQ (Q1IH41; by sequence model)
- Pseudomonas fluorescens (strain ATCC BAA-477 / NRRL B-23932 / Pf-5): glyQ (Q4KKR7; by sequence model); glyS (Q4KKR8; by sequence model)
- Pseudomonas fluorescens (strain Pf0-1): glyQ (Q3KKF2; by sequence model); glyS (Q3KKF3; by sequence model)
- Pseudomonas fluorescens (strain SBW25): glyS (C3KE40; by sequence model); glyQ (C3KE41; by sequence model)
- Pseudomonas paraeruginosa (strain DSM 24068 / PA7) (Pseudomonas aeruginosa (strain PA7)): glyQ (A6UX70; by sequence model)
- Pseudomonas putida (strain ATCC 47054 / DSM 6125 / CFBP 8728 / NCIMB 11950 / KT2440): glyQ (Q88RR8; by sequence model); glyS (Q88RR9; by sequence model)
- Pseudomonas putida (strain ATCC 700007 / DSM 6899 / JCM 31910 / BCRC 17059 / LMG 24140 / F1): glyS (A5VWJ1; by sequence model); glyQ (A5VWJ2; by sequence model)
- Pseudomonas putida (strain GB-1): glyS (B0KF22; by sequence model); glyQ (B0KF23; by sequence model)
- Pseudomonas putida (strain W619): glyS (B1J425; by sequence model); glyQ (B1J426; by sequence model)
- Pseudomonas savastanoi pv. phaseolicola (strain 1448A / Race 6) (Pseudomonas syringae pv. phaseolicola (strain 1448A / Race 6)): glyS (Q48QJ1; by sequence model)
- Pseudomonas syringae pv. syringae (strain B728a): glyS (Q500T7; by sequence model)
- Pseudomonas syringae pv. tomato (strain ATCC BAA-871 / DC3000): glyS (Q88B35; by sequence model); glyQ (Q88B36; by sequence model)
- Psychromonas ingrahamii (strain DSM 17664 / CCUG 51855 / 37): glyS (A1T0Y5; by sequence model); glyQ (A1T0Y6; by sequence model)
- Pyrococcus abyssi (strain GE5 / Orsay): glyS (Q9V176; by sequence model)
- Pyrococcus furiosus (strain ATCC 43587 / DSM 3638 / JCM 8422 / Vc1): glyS (Q8U0G2; by sequence model)
- Pyrococcus horikoshii (strain ATCC 700860 / DSM 12428 / JCM 9974 / NBRC 100139 / OT-3): glyS (O59235; by sequence model)
- Ralstonia nicotianae (strain ATCC BAA-1114 / GMI1000) (Ralstonia solanacearum): glyQ (Q8Y211; by sequence model); glyS (Q8Y213; by sequence model)
- Ralstonia pickettii (strain 12J): glyS (B2UFN5; by sequence model)
- Rattus norvegicus (Rat): Gars1 (Q5I0G4; physiological direction left-to-right; by similarity)
- Rhizobium etli (strain ATCC 51251 / DSM 11541 / JCM 21823 / NBRC 15573 / CFN 42): glyS (Q2KBT5; by sequence model)
- Rhizobium etli (strain CIAT 652): glyS (B3PRI2; by sequence model)
- Rhizobium johnstonii (strain DSM 114642 / LMG 32736 / 3841) (Rhizobium leguminosarum bv. viciae): glyS (Q1MKQ6; by sequence model)
- Rhizobium leguminosarum bv. trifolii (strain WSM2304): glyQ (B5ZS33; by sequence model)
- Rhizobium meliloti (strain 1021) (Ensifer meliloti) (Sinorhizobium meliloti): glyS (Q92RL2; by sequence model); glyQ (Q92RL5; by sequence model)
- Rhizorhabdus wittichii (strain DSM 6014 / CCUG 31198 / JCM 15750 / NBRC 105917 / EY 4224 / RW1) (Sphingomonas wittichii): glyQ (A5VFX8; by sequence model)
- Rhodopirellula baltica (strain DSM 10527 / NCIMB 13988 / SH1): glyQS (Q7UEU9; by sequence model)
- Rhodopseudomonas palustris (strain BisB18): glyQ (Q20YB4; by sequence model)
- Rhodospirillum centenum (strain ATCC 51521 / SW): glyS (B6INH0; by sequence model)
- Rhodospirillum rubrum (strain ATCC 11170 / ATH 1.1.1 / DSM 467 / LMG 4362 / NCIMB 8255 / S1): glyS (Q2RQ43; by sequence model); glyQ (Q2RQ44; by sequence model)
- Rickettsia africae (strain ESF-5): glyS (C3PLY4; by sequence model); glyQ (C3PLY5; by sequence model)
- Rickettsia akari (strain Hartford): glyS (A8GQ64; by sequence model); glyQ (A8GQ65; by sequence model)
- Rickettsia bellii (strain OSU 85-389): glyQ (A8GUQ3; by sequence model); glyS (A8GUQ4; by sequence model)
- Rickettsia bellii (strain RML369-C): glyQ (Q1RGS3; by sequence model); glyS (Q1RGS4; by sequence model)
- Rickettsia canadensis (strain McKiel): glyS (A8F071; by sequence model); glyQ (A8F072; by sequence model)
- Rickettsia conorii (strain ATCC VR-613 / Malish 7): glyQ (Q92G10; by sequence model); glyS (Q92G11; by sequence model)
- Rickettsia felis (strain ATCC VR-1525 / URRWXCal2) (Rickettsia azadi): glyQ (Q4UJU1; by sequence model); glyS (Q4UJU2; by sequence model)
- Rickettsia massiliae (strain Mtu5): glyQ (A8F2Z1; by sequence model)
- Rickettsia peacockii (strain Rustic): glyS (C4K2V3; by sequence model); glyQ (C4K2V4; by sequence model)
- Rickettsia prowazekii (strain Madrid E): glyQ (Q9ZCB0); glyS (Q9ZCB1)
- Rickettsia rickettsii (strain Iowa): glyQ (B0BVK1; by sequence model)
- Rickettsia rickettsii (strain Sheila Smith): glyQ (A8GU09; by sequence model)
- Rickettsia typhi (strain ATCC VR-144 / Wilmington): glyQ (Q68VR3; by sequence model); glyS (Q68VR4; by sequence model)
- Rippkaea orientalis (strain PCC 8801 / RF-1) (Cyanothece sp. (strain PCC 8801)): glyQ (B7K0B0; by sequence model)
- Ruegeria sp. (strain TM1040) (Silicibacter sp.): glyS (Q1GE74; by sequence model)
- Ruminiclostridium cellulolyticum (strain ATCC 35319 / DSM 5812 / JCM 6584 / H10) (Clostridium cellulolyticum): glyQS (B8I2Z6; by sequence model)
- Ruthia magnifica subsp. Calyptogena magnifica: glyS (A1AWZ5; by sequence model)
- Saccharophagus degradans (strain 2-40 / ATCC 43961 / DSM 17024): glyQ (Q21PU3; by sequence model)
- Salmonella agona (strain SL483): glyS (B5EX65; by sequence model); glyQ (B5EX66; by sequence model)
- Salmonella arizonae (strain ATCC BAA-731 / CDC346-86 / RSK2980): glyQ (A9MLF6; by sequence model); glyS (A9MLF8; by sequence model)
- Salmonella choleraesuis (strain SC-B67): glyQ (Q57IG5; by sequence model); glyS (Q57IG6; by sequence model)
- Salmonella dublin (strain CT_02021853): glyS (B5FLC9; by sequence model); glyQ (B5FLD0; by sequence model)
- Salmonella enteritidis PT4 (strain P125109): glyS (B5R4P2; by sequence model); glyQ (B5R4P3; by sequence model)
- Salmonella gallinarum (strain 287/91 / NCTC 13346): glyQ (B5RGM1; by sequence model); glyS (B5RGM2; by sequence model)
- Salmonella heidelberg (strain SL476): glyS (B4T945; by sequence model); glyQ (B4T946; by sequence model)
- Salmonella newport (strain SL254): glyS (B4SWK1; by sequence model); glyQ (B4SWK2; by sequence model)
- Salmonella paratyphi A (strain AKU_12601): glyS (B5BHU1; by sequence model); glyQ (B5BHU2; by sequence model)
- Salmonella paratyphi A (strain ATCC 9150 / SARB42): glyQ (Q5PLN1; by sequence model); glyS (Q5PLN2; by sequence model)
- Salmonella paratyphi B (strain ATCC BAA-1250 / SPB7): glyS (A9MUU1; by sequence model)
- Salmonella paratyphi C (strain RKS4594): glyS (C0Q1B6; by sequence model); glyQ (C0Q1B7; by sequence model)
- Salmonella schwarzengrund (strain CVM19633): glyS (B4TZ49; by sequence model); glyQ (B4TZ50; by sequence model)
- Salmonella typhi: glyS (Q8Z2B3; by sequence model); glyQ (Q8Z2B4; by sequence model)
- Salmonella typhimurium (strain LT2 / SGSC1412 / ATCC 700720): glyQ (Q8ZL95; by sequence model); glyS (Q8ZL96; by sequence model)
- Schizosaccharomyces pombe (strain 972 / ATCC 24843) (Fission yeast): grs1 (Q10179; by similarity)
- Serratia proteamaculans (strain 568): glyQ (A8G7T9; by sequence model); glyS (A8G7U0; by sequence model)
- Shewanella amazonensis (strain ATCC BAA-1098 / SB2B): glyS (A1S1I1; by sequence model); glyQ (A1S1I2; by sequence model)
- Shewanella baltica (strain OS155 / ATCC BAA-1091): glyS (A3CYI6; by sequence model); glyQ (A3CYI7; by sequence model)
- Shewanella baltica (strain OS185): glyS (A6WH92; by sequence model); glyQ (A6WH93; by sequence model)
- Shewanella baltica (strain OS195): glyS (A9KU83; by sequence model); glyQ (A9KU84; by sequence model)
- Shewanella baltica (strain OS223): glyS (B8E3Q5; by sequence model); glyQ (B8E3Q6; by sequence model)
- Shewanella denitrificans (strain OS217 / ATCC BAA-1090 / DSM 15013): glyQ (Q12TC0; by sequence model); glyS (Q12TC1; by sequence model)
- Shewanella frigidimarina (strain NCIMB 400): glyQ (Q08A45; by sequence model); glyS (Q08A46; by sequence model)
- Shewanella halifaxensis (strain HAW-EB4): glyS (B0TLA9; by sequence model); glyQ (B0TLB0; by sequence model)
- Shewanella loihica (strain ATCC BAA-1088 / PV-4): glyS (A3Q8T4; by sequence model); glyQ (A3Q8T5; by sequence model)
- Shewanella oneidensis (strain ATCC 700550 / JCM 31522 / CIP 106686 / LMG 19005 / NCIMB 14063 / MR-1): glyQ (Q8EKS5; by sequence model); glyS (Q8EKS6; by sequence model)
- Shewanella pealeana (strain ATCC 700345 / ANG-SQ1): glyS (A8GYE8; by sequence model)
- Shewanella piezotolerans (strain WP3 / JCM 13877): glyS (B8CH76; by sequence model); glyQ (B8CH77; by sequence model)
- Shewanella putrefaciens (strain CN-32 / ATCC BAA-453): glyS (A4Y1A9; by sequence model); glyQ (A4Y1B0; by sequence model)
- Shewanella sediminis (strain HAW-EB3): glyS (A8FP54; by sequence model)
- Shewanella sp. (strain ANA-3): glyS (A0KR42; by sequence model); glyQ (A0KR43; by sequence model)
- Shewanella sp. (strain MR-4): glyQ (Q0HPC6; by sequence model); glyS (Q0HPC7; by sequence model)
- Shewanella sp. (strain MR-7): glyQ (Q0I0U0; by sequence model); glyS (Q0I0U1; by sequence model)
- Shewanella sp. (strain W3-18-1): glyS (A1RDW4; by sequence model); glyQ (A1RDW5; by sequence model)
- Shewanella woodyi (strain ATCC 51908 / MS32): glyS (B1KCY4; by sequence model)
- Shigella boydii serotype 18 (strain CDC 3083-94 / BS512): glyQ (B2U565; by sequence model); glyS (B2U566; by sequence model)
- Shigella boydii serotype 4 (strain Sb227): glyQ (Q31V61; by sequence model); glyS (Q31V62; by sequence model)
- Shigella dysenteriae serotype 1 (strain Sd197): glyS (Q328L9; by sequence model); glyQ (Q328M0; by sequence model)
- Shigella flexneri: glyQ (P67027; by sequence model); glyS (Q83J38; by sequence model)
- Shigella flexneri serotype 5b (strain 8401): glyS (Q0SY78; by sequence model); glyQ (Q0SY79; by sequence model)
- Shigella sonnei (strain Ss046): glyS (Q3YVU0; by sequence model); glyQ (Q3YVU1; by sequence model)
- Shouchella clausii (strain KSM-K16) (Alkalihalobacillus clausii): glyS (Q5WHD5; by sequence model); glyQ (Q5WHD6; by sequence model)
- Sinorhizobium fredii (strain NBRC 101917 / NGR234): glyS (C3MHD5; by sequence model)
- Sinorhizobium medicae (strain WSM419) (Ensifer medicae): glyS (A6U6P3; by sequence model)
- Sodalis glossinidius (strain morsitans): glyS (Q2NX38; by sequence model); glyQ (Q2NX39; by sequence model)
- Solidesulfovibrio magneticus (strain ATCC 700980 / DSM 13731 / RS-1) (Desulfovibrio magneticus): glyQ (C4XS53; by sequence model); glyS (C4XS54; by sequence model)
- Sorangium cellulosum (strain So ce56) (Polyangium cellulosum (strain So ce56)): glyQ (A9GUD0; by sequence model)
- Staphylococcus aureus (strain COL): glyQS (Q5HFJ5; by sequence model)
- Staphylococcus aureus (strain JH1): glyQS (A6U237; by sequence model)
- Staphylococcus aureus (strain JH9): glyQS (A5IT93; by sequence model)
- Staphylococcus aureus (strain MRSA252): glyQS (Q6GGD5; by sequence model)
- Staphylococcus aureus (strain MSSA476): glyQS (Q6G902; by sequence model)
- Staphylococcus aureus (strain MW2): glyQS (P67035; by sequence model)
- Staphylococcus aureus (strain Mu3 / ATCC 700698): glyQS (A7X2W2; by sequence model)
- Staphylococcus aureus (strain Mu50 / ATCC 700699): glyQS (P67034; by sequence model)
- Staphylococcus aureus (strain N315): glyQS (P99129; by sequence model)
- Staphylococcus aureus (strain NCTC 8325 / PS 47): glyQS (Q2FY08; by sequence model)
- Staphylococcus aureus (strain Newman): glyQS (A6QHA8; by sequence model)
- Staphylococcus aureus (strain USA300 / TCH1516): glyQS (A8Z4A4; by sequence model)
- Staphylococcus aureus (strain USA300): glyQS (Q2FGF8; by sequence model)
- Staphylococcus aureus (strain bovine RF122 / ET3-1): glyQS (Q2YT14; by sequence model)
- Staphylococcus carnosus (strain TM300): glyQS (B9DNL1; by sequence model)
- Staphylococcus epidermidis (strain ATCC 12228 / FDA PCI 1200): glyQS (Q8CSD5; by sequence model)
- Staphylococcus epidermidis (strain ATCC 35984 / DSM 28319 / BCRC 17069 / CCUG 31568 / BM 3577 / RP62A): glyQS (Q5HNY2; by sequence model)
- Staphylococcus haemolyticus (strain JCSC1435): glyQS (Q4L6R5; by sequence model)
- Staphylococcus saprophyticus subsp. saprophyticus (strain ATCC 15305 / DSM 20229 / NCIMB 8711 / NCTC 7292 / S-41): glyQS (Q49Y08; by sequence model)
- Stenotrophomonas maltophilia (strain K279a): glyQ (B2FP48; by sequence model)
- Stenotrophomonas maltophilia (strain R551-3): glyQ (B4SNR2; by sequence model)
- Streptococcus agalactiae serotype III (strain NEM316): glyS (Q8CX30; by sequence model); glyQ (Q8CX31; by sequence model)
- Streptococcus agalactiae serotype Ia (strain ATCC 27591 / A909 / CDC SS700): glyS (Q3K3A9; by sequence model); glyQ (Q3K3B1; by sequence model)
- Streptococcus agalactiae serotype V (strain ATCC BAA-611 / 2603 V/R): glyS (Q8E1T3; by sequence model); glyQ (Q8E1T5; by sequence model)
- Streptococcus equi subsp. equi (strain 4047): glyQ (C0M953; by sequence model); glyS (C0M9J7; by sequence model)
- Streptococcus equi subsp. zooepidemicus (strain H70): glyS (C0MDQ3; by sequence model); glyQ (C0MDQ4; by sequence model)
- Streptococcus equi subsp. zooepidemicus (strain MGCS10565): glyQ (B4U1J1; by sequence model)
- Streptococcus gordonii (strain Challis / ATCC 35105 / BCRC 15272 / CH1 / DL1 / V288): glyQ (A8AVS4; by sequence model); glyS (A8AVS5; by sequence model)
- Streptococcus mutans serotype c (strain ATCC 700610 / UA159): glyS (Q8CWY5; by sequence model); glyQ (Q8CWY6; by sequence model)
- Streptococcus pneumoniae (strain 70585): glyS (C1C870; by sequence model); glyQ (C1C871; by sequence model)
- Streptococcus pneumoniae (strain ATCC 700669 / Spain 23F-1): glyS (B8ZL20; by sequence model); glyQ (B8ZL21; by sequence model)
- Streptococcus pneumoniae (strain ATCC BAA-255 / R6): glyQ (Q8DP65; by sequence model); glyS (Q8DP66; by sequence model)
- Streptococcus pneumoniae (strain CGSP14): glyS (B2IQU1; by sequence model); glyQ (B2IQU2; by sequence model)
- Streptococcus pneumoniae (strain Hungary19A-6): glyS (B1ICQ5; by sequence model); glyQ (B1ICQ6; by sequence model)
- Streptococcus pneumoniae (strain JJA): glyS (C1CF57; by sequence model); glyQ (C1CF58; by sequence model)
- Streptococcus pneumoniae (strain P1031): glyS (C1CLH4; by sequence model); glyQ (C1CLH5; by sequence model)
- Streptococcus pneumoniae (strain Taiwan19F-14): glyQ (C1CQP3; by sequence model); glyS (C1CQP4; by sequence model)
- Streptococcus pneumoniae serotype 19F (strain G54): glyS (B5E642; by sequence model); glyQ (B5E643; by sequence model)
- Streptococcus pneumoniae serotype 2 (strain D39 / NCTC 7466): glyQ (Q04JM7; by sequence model); glyS (Q04JM8; by sequence model)
- Streptococcus pneumoniae serotype 4 (strain ATCC BAA-334 / TIGR4): glyQ (Q97PW5; by sequence model); glyS (Q97PW6; by sequence model)
- Streptococcus pyogenes serotype M1: glyQ (Q99YI3; by sequence model); glyS (Q99YI4; by sequence model)
- Streptococcus pyogenes serotype M12 (strain MGAS2096): glyQ (Q1JAE8; by sequence model)
- Streptococcus pyogenes serotype M12 (strain MGAS9429): glyQ (Q1JKJ9; by sequence model); glyS (Q1JKK0; by sequence model)
- Streptococcus pyogenes serotype M18 (strain MGAS8232): glyQ (Q8NZW6; by sequence model); glyS (Q8NZW7; by sequence model)
- Streptococcus pyogenes serotype M2 (strain MGAS10270): glyQ (Q1JFJ0; by sequence model); glyS (Q1JFJ1; by sequence model)
- Streptococcus pyogenes serotype M28 (strain MGAS6180): glyQ (Q48RX2; by sequence model); glyS (Q48RX3; by sequence model)
- Streptococcus pyogenes serotype M3 (strain ATCC BAA-595 / MGAS315): glyQ (P0DG36; by sequence model); glyS (P0DG38; by sequence model)
- Streptococcus pyogenes serotype M3 (strain SSI-1): glyQ (P0DG37; by sequence model); glyS (P0DG39; by sequence model)
- Streptococcus pyogenes serotype M4 (strain MGAS10750): glyQ (Q1J5E0; by sequence model); glyS (Q1J5E1; by sequence model)
- Streptococcus pyogenes serotype M49 (strain NZ131): glyS (B5XMM9; by sequence model); glyQ (B5XMN0; by sequence model)
- Streptococcus pyogenes serotype M5 (strain Manfredo): glyQ (A2RD23; by sequence model); glyS (A2RD24; by sequence model)
- Streptococcus pyogenes serotype M6 (strain ATCC BAA-946 / MGAS10394): glyQ (Q5XAJ5; by sequence model); glyS (Q5XAJ6; by sequence model)
- Streptococcus sanguinis (strain SK36): glyS (A3CQ05; by sequence model); glyQ (A3CQ06; by sequence model)
- Streptococcus suis (strain 05ZYH33): glyS (A4VX91; by sequence model); glyQ (A4VX92; by sequence model)
- Streptococcus suis (strain 98HAH33): glyS (A4W3J4; by sequence model); glyQ (A4W3J5; by sequence model)
- Streptococcus thermophilus (strain ATCC BAA-250 / LMG 18311): glyQ (Q5M5H3; by sequence model)
- Streptococcus thermophilus (strain ATCC BAA-491 / LMD-9): glyS (Q03LV6; by sequence model); glyQ (Q03LV7; by sequence model)
- Streptococcus thermophilus (strain CNRZ 1066): glyQ (Q5M0Y6; by sequence model)
- Streptococcus uberis (strain ATCC BAA-854 / 0140J): glyS (B9DV92; by sequence model); glyQ (B9DV93; by sequence model)
- Streptomyces avermitilis (strain ATCC 31267 / DSM 46492 / JCM 5070 / NBRC 14893 / NCIMB 12804 / NRRL 8165 / MA-4680): glyQS (Q82BR9; by sequence model)
- Streptomyces coelicolor (strain ATCC BAA-471 / A3(2) / M145): glyQS (Q9L2H9; by sequence model)
- Stutzerimonas stutzeri (strain A1501) (Pseudomonas stutzeri): glyS (A4VFG6; by sequence model)
- Sulfurihydrogenibium sp. (strain YO3AOP1): glyQ (B2V9P8; by sequence model); glyS (B2V9P9; by sequence model)
- Sulfurimonas denitrificans (strain ATCC 33889 / DSM 1251) (Thiomicrospira denitrificans (strain ATCC 33889 / DSM 1251)): glyQ (Q30PF0; by sequence model)
- Sulfurovum sp. (strain NBC37-1): glyQ (A6Q760; by sequence model)
- Synechococcus elongatus (strain ATCC 33912 / PCC 7942 / FACHB-805) (Anacystis nidulans R2): glyQ (Q31KD2; by sequence model)
- Synechococcus sp. (strain ATCC 27144 / PCC 6301 / SAUG 1402/1) (Anacystis nidulans): glyQ (Q5N1I3; by sequence model)
- Synechococcus sp. (strain CC9605): glyQ (Q3ALF2; by sequence model)
- Synechococcus sp. (strain CC9902): glyQ (Q3AWZ4; by sequence model)
- Synechococcus sp. (strain WH7803): glyQ (A5GMN1; by sequence model)
- Synechocystis sp. (strain ATCC 27184 / PCC 6803 / Kazusa): glyS (Q55690); glyQ (Q55716)
- Syntrophobacter fumaroxidans (strain DSM 10017 / MPOB): glyQ (A0LL24; by sequence model)
- Syntrophomonas wolfei subsp. wolfei (strain DSM 2245B / Goettingen): glyQ (Q0AWT5; by sequence model); glyS (Q0AWT6; by sequence model)
- Syntrophotalea carbinolica (strain DSM 2380 / NBRC 103641 / GraBd1) (Pelobacter carbinolicus): glyS (Q3A8N5; by sequence model); glyQ (Q3A8N6; by sequence model)
- Syntrophus aciditrophicus (strain SB): glyQ (Q2LVI0; by sequence model); glyS (Q2LVI9; by sequence model)
- Teredinibacter turnerae (strain ATCC 39867 / T7901): glyQ (C5BKP0; by sequence model)
- Thermobifida fusca (strain YX): glyQS (Q47RL8; by sequence model)
- Thermococcus gammatolerans (strain DSM 15229 / JCM 11827 / EJ3): glyS (C5A1H0; by sequence model)
- Thermococcus kodakarensis (strain ATCC BAA-918 / JCM 12380 / KOD1) (Pyrococcus kodakaraensis (strain KOD1)): glyS (Q5JID8; by sequence model)
- Thermococcus sibiricus (strain DSM 12597 / MM 739): glyS (C6A317; by sequence model)
- Thermodesulfovibrio yellowstonii (strain ATCC 51303 / DSM 11347 / YP87): glyS (B5YJ12; by sequence model); glyQ (B5YJ13; by sequence model)
- Thermomicrobium roseum (strain ATCC 27502 / DSM 5159 / P-2): glyQS (B9L0I4; by sequence model)
- Thermosynechococcus vestitus (strain NIES-2133 / IAM M-273 / BP-1): glyQ (Q8DK36; by sequence model)
- Thermotoga maritima (strain ATCC 43589 / DSM 3109 / JCM 10099 / NBRC 100826 / MSB8): glyQ (Q9WY59); glyS (Q9WY60)
- Thermotoga neapolitana (strain ATCC 49049 / DSM 4359 / NBRC 107923 / NS-E): glyS (B9K6R1; by sequence model); glyQ (B9K6R2; by sequence model)
- Thermotoga petrophila (strain ATCC BAA-488 / DSM 13995 / JCM 10881 / RKU-1): glyS (A5IKK4; by sequence model); glyQ (A5IKK5; by sequence model)
- Thermotoga sp. (strain RQ2): glyS (B1L9T5; by sequence model); glyQ (B1L9T6; by sequence model)
- Thermus thermophilus (strain ATCC BAA-163 / DSM 7039 / HB27): glyQS (Q72L85; by sequence model)
- Thiobacillus denitrificans (strain ATCC 25259 / T1): glyQ (Q3SGE9; by sequence model); glyS (Q3SGF0; by sequence model)
- Tolumonas auensis (strain DSM 9187 / NBRC 110442 / TA 4): glyS (C4L762; by sequence model); glyQ (C4L763; by sequence model)
- Treponema denticola (strain ATCC 35405 / DSM 14222 / CIP 103919 / JCM 8153 / KCTC 15104): glyQS (Q73RR5; by sequence model)
- Treponema pallidum (strain DSM 117211 / Nichols): glyQS (O83678; by sequence model)
- Treponema pallidum subsp. pallidum (strain SS14): glyQS (B2S3R1; by sequence model)
- Trichlorobacter lovleyi (strain ATCC BAA-1151 / DSM 17278 / SZ) (Geobacter lovleyi): glyS (B3E621; by sequence model); glyQ (B3E622; by sequence model)
- Trichodesmium erythraeum (strain IMS101): glyS (Q10WA6; by sequence model); glyQ (Q10XW9; by sequence model)
- Trichormus variabilis (strain ATCC 29413 / PCC 7937) (Anabaena variabilis): glyQ (Q3M502; by sequence model)
- Ureaplasma parvum serovar 3 (strain ATCC 27815 / 27 / NCTC 11736): glyQS (B1AJD3; by sequence model)
- Ureaplasma parvum serovar 3 (strain ATCC 700970): glyQS (Q9PPZ7; by sequence model)
- Ureaplasma urealyticum serovar 10 (strain ATCC 33699 / Western): glyQS (B5ZC00; by sequence model)
- Variovorax paradoxus (strain S110): glyQ (C5CM90; by sequence model)
- Vesicomyosocius okutanii subsp. Calyptogena okutanii (strain HA): glyS (A5CW91; by sequence model)
- Vibrio atlanticus (strain LGP32) (Vibrio splendidus (strain Mel32)): glyS (B7VGK6; by sequence model); glyQ (B7VGK7; by sequence model)
- Vibrio campbellii (strain ATCC BAA-1116): glyS (A7N1D8; by sequence model); glyQ (A7N1D9; by sequence model)
- Vibrio cholerae serotype O1 (strain ATCC 39315 / El Tor Inaba N16961): glyQ (Q9KVW7); glyS (Q9KVW8)
- Vibrio cholerae serotype O1 (strain ATCC 39541 / Classical Ogawa 395 / O395): glyS (A5F487; by sequence model)
- Vibrio cholerae serotype O1 (strain M66-2): glyS (C3LP93; by sequence model)
- Vibrio parahaemolyticus serotype O3:K6 (strain RIMD 2210633): glyQ (Q87TP7; by sequence model); glyS (Q87TP8; by sequence model)
- Vibrio vulnificus (strain CMCP6): glyS (Q8DDJ7; by sequence model); glyQ (Q8DDJ8; by sequence model)
- Vibrio vulnificus (strain YJ016): glyQ (Q7MQI7; by sequence model); glyS (Q7MQI8; by sequence model)
- Wigglesworthia glossinidia brevipalpis: glyQ (Q8D1W3; by sequence model)
- Wolinella succinogenes (strain ATCC 29543 / DSM 1740 / CCUG 13145 / JCM 31913 / LMG 7466 / NCTC 11488 / FDC 602W) (Vibrio succinogenes): glyQ (Q7M7S2; by sequence model)
- Xanthomonas campestris pv. campestris (strain 8004): glyQ (Q4UP07; by sequence model); glyS (Q4UP08; by sequence model)
- Xanthomonas campestris pv. campestris (strain ATCC 33913 / DSM 3586 / NCPPB 528 / LMG 568 / P 25): glyQ (Q8P3I4; by sequence model); glyS (Q8P3I5; by sequence model)
- Xanthomonas campestris pv. campestris (strain B100): glyS (B0RYX3; by sequence model); glyQ (B0RYX4; by sequence model)
- Xanthomonas citri pv. citri (strain 306): glyQ (Q8PEX9; by sequence model)
- Xanthomonas euvesicatoria pv. vesicatoria (strain 85-10) (Xanthomonas campestris pv. vesicatoria): glyQ (Q3BMH1; by sequence model)
- Xanthomonas oryzae pv. oryzae (strain MAFF 311018): glyQ (Q2NXS9; by sequence model)
- Xanthomonas oryzae pv. oryzae (strain PXO99A): glyQ (B2SII2; by sequence model)
- Xylella fastidiosa (strain 9a5c): glyQ (Q9PC25); glyS (Q9PC26)
- Xylella fastidiosa (strain M12): glyQ (B0U7B1; by sequence model); glyS (B0U7B2; by sequence model)
- Xylella fastidiosa (strain M23): glyQ (B2I4M8; by sequence model); glyS (B2I4M9; by sequence model)
- Xylella fastidiosa (strain Temecula1 / ATCC 700964): glyS (Q87D45; by sequence model); glyQ (Q87D46; by sequence model)
- Yersinia enterocolitica serotype O:8 / biotype 1B (strain NCTC 13174 / 8081): glyS (A1JT50; by sequence model); glyQ (A1JT51; by sequence model)
- Yersinia pestis: glyQ (Q8Z9W6; by sequence model); glyS (Q8Z9W7; by sequence model)
- Yersinia pestis (strain Pestoides F): glyQ (A4TGN6; by sequence model); glyS (A4TGN7; by sequence model)
- Yersinia pestis bv. Antiqua (strain Angola): glyS (A9R4F9; by sequence model); glyQ (A9R4G0; by sequence model)
- Yersinia pestis bv. Antiqua (strain Antiqua): glyS (Q1C3J8; by sequence model); glyQ (Q1C3J9; by sequence model)
- Yersinia pestis bv. Antiqua (strain Nepal516): glyQ (Q1CD85; by sequence model); glyS (Q1CD86; by sequence model)
- Yersinia pseudotuberculosis serotype I (strain IP32953): glyS (Q663V8; by sequence model); glyQ (Q663V9; by sequence model)
- Yersinia pseudotuberculosis serotype IB (strain PB1/+): glyQ (B2K7F7; by sequence model); glyS (B2K7F8; by sequence model)
- Yersinia pseudotuberculosis serotype O:1b (strain IP 31758): glyS (A7FP95; by sequence model); glyQ (A7FP96; by sequence model)
- Yersinia pseudotuberculosis serotype O:3 (strain YPIII): glyQ (B1JH06; by sequence model); glyS (B1JH07; by sequence model)
- Zymomonas mobilis subsp. mobilis (strain ATCC 31821 / ZM4 / CP4): glyQ (Q5NMJ1; by sequence model)

Literature: PMID:17544401, PMID:4295604, PMID:13959340, PMID:11278923, PMID:10966471

Enzyme classification: EC 6.1.1.14, glycine--tRNA ligase
Gene Ontology function: GO:0004820 glycine-tRNA ligase activity
Cross-references: EcoCyc GLYCINE--TRNA-LIGASE-RXN; MetaCyc GLYCINE--TRNA-LIGASE-RXN; KEGG R03654
Rhea entry RHEA:16013. (part 2 of 2)
